Reaction: 2-formylbenzoate (MNXM1883) + pyruvate (MNXM23) = (3Z)-4-(2-carboxyphenyl)-2-oxobut-3-enoate (MNXM2577) + H2O (WATER)
Mass and charge balanced.
Compounds:
- 2-formylbenzoate (MNXM1883; chebi:58203), C8H5O3, charge -1, SMILES O=CC1=CC=CC=C1C(=O)[O-]
- pyruvate (MNXM23; chebi:15361), C3H3O3, charge -1, SMILES CC(=O)C(=O)[O-]
- (3Z)-4-(2-carboxyphenyl)-2-oxobut-3-enoate (MNXM2577; chebi:58794), C11H6O5, charge -2, SMILES O=C([O-])C(=O)/C=C\C1=C(C(=O)[O-])C=CC=C1
- H2O (WATER; mnx:WATER), H2O, charge 0, SMILES [H]O[H]

The same reaction in each source database:
- KEGG: (3Z)-4-(2-Carboxyphenyl)-2-oxobut-3-enoate + H2O <=> 2-Carboxybenzaldehyde + Pyruvate
- Rhea: (3Z)-4-(2-carboxyphenyl)-2-oxobut-3-enoate + H2O = 2-formylbenzoate + pyruvate
- ModelSEED: H2O + cis-2'-Carboxybenzalpyruvate = Pyruvate + o-Formylbenzoic acid

Names: (3Z)-4-(2-carboxyphenyl)-2-oxobut-3-enoate 2-formylbenzoate-lyase (pyruvate-forming); (pyruvate-forming); R07713; 4-(2-carboxyphenyl)-2-oxobut-3-enoate aldolase
EC numbers: 4.1.2.34 (4-(2-carboxyphenyl)-2-oxobut-3-enoate aldolase)
Source identifiers: KEGG R07713, Rhea 16453, ModelSEED rxn07527
MetaNetX MNXR111306
